D-galactarate degradation I

Organism: Escherichia coli K-12 MG1655
Source: EcoCyc 27.1

Identifier: GALACTARDEG-PWY
Synonyms: D-galactarate catabolism
Pathway class: D-Galactarate Degradation
Part of: superpathway of D-glucarate and D-galactarate degradation
Linked pathways: 2-phospho-D-glycerate -> glycolysis I (from glucose 6-phosphate); pyruvate -> glycolysis I (from glucose 6-phosphate); galactarate -> galactarate [out] + H+ [out] <=> galactarate [in] + H+ [in]
Evidence: experimental

Summary:
Galactarate is a naturally occurring dicarboxylic acid analog of D-galactose. E. coli can use both diacid sugars galactarate and D-glucarate as the sole source of carbon for growth. The initial step in the degradation of galactarate is its dehydration to 5-keto-4-deoxy-D-glucarate by galactarate dehydratase. The subsequent steps in this pathway, cleavage of 5-keto-4-deoxy-D-glucarate into pyruvate and tartronate semialdehyde by α-dehydro-β-deoxy-D-glucarate aldolase, reduction of tartronate semialdehyde to D-glycerate by tartronate semialdehyde reductase, and phosphorylation of D-glycerate to form 2-phosphoglycerate by glycerate 2-kinase 1, are shared with the D-glucarate degradation I pathway.

Review: Mandrand-Berthelot, M.-A., Condemine, G., and Hugouvieux-Cotte-Pattat, N., EcoSal Module 3.4.2

Reactions in order:
1. galactarate => 5-dehydro-4-deoxy-D-glucarate + H2O (EC 4.2.1.42; GALACTARDEHYDRA-RXN)
   enzyme: galactarate dehydratase, encoded by garD (b3128); cofactors: Fe2+; activated by 2-mercaptoethanol; inhibited by potassium cyanide, diphosphate, citrate, phosphate, cacodylate; Km galactarate 800 µM; kcat galactarate 22 /s; evidence: experimental, PMID 4285952, 9772162, 31811683. Note: Galactarate dehydratase is catalytically inactive in the absence of Fe2+, Mn2+ and β-mercaptoethanol; however, under certain conditions, the enzyme is inhibited by Mn2+ [PMID 9772162].  The enzyme was originally isolated from E. coli strain CR63MA, but is present in other strains including K-12 [PMID 4285952].
2. 5-dehydro-4-deoxy-D-glucarate <=> (2R)-tartronate semialdehyde + pyruvate (EC 4.1.2.20; KDGALDOL-RXN)
   enzyme: α-dehydro-β-deoxy-D-glucarate aldolase, encoded by garL (b3126); cofactors: Mg2+; inhibited by a pentaric acid, chloride, nitrate, a hexaric acid, 3-deoxy-α-D-manno-octulosonate (competitive), fluoride, EDTA, 2-dehydro-3-deoxy-D-gluconate 6-phosphate (competitive), hydrogen cyanide, D-glucarate, 2-keto-D-gluconate (competitive), ketodeoxyheptonate, a tetrarate, a hexonic acid, acetate, a hexuronate, bromide, diphosphate, galactarate, a xylarate; Km 5-dehydro-4-deoxy-D-glucarate 0.065 µM, 5-dehydro-4-deoxy-D-glucarate 65 µM; kcat 5-dehydro-4-deoxy-D-glucarate 27.3 /s; evidence: experimental, PMID 9772162, 10393309. Note: The enzyme was first isolated from E. coli strain CR63MA but is known to occur in other strains including K-12 [PMID 6999115].  The equilibrium constant lies far in the direction of cleavage.
3. (2R)-tartronate semialdehyde + NAD(P)H + H+ => NAD(P)+ + D-glycerate (EC 1.1.1.60; TSA-REDUCT-RXN)
   enzyme: tartronate semialdehyde reductase, encoded by garR (b3125); evidence: experimental, PMID 9772162
4. ATP + D-glycerate => H+ + 2-phospho-D-glycerate + ADP (EC 2.7.1.165; GKI-RXN)
   enzyme: glycerate 2-kinase, encoded by garK (b3124); Km D-glycerate 56 µM, ATP 200 µM, D-glycerate 51 µM, ATP 61 µM; kcat ATP 2.5 /s; evidence: experimental, PMID 4887503, 9772162, 25823014, 18675808
   enzyme: glycerate 2-kinase, encoded by glxK (b0514); Km D-glycerate 86 µM, ATP 121 µM, D-glycerate 70 µM, ATP 50 µM; evidence: experimental, PMID 4887503, 25823014, 18675808. Note: The enzyme is specific for the D isomer of glycerate [PMID 4887503].

Genes (5): garD, garL, garR, garK, glxK
